Reaction: cis-3-hydroxyhexadec-7-enoyl-coa = trans,cis-hexadec-2,7-enoyl-coa + H2O
Not balanced or not checked.

The same reaction in each source database:
- ModelSEED: H2O + trans,cis-hexadec-2,7-enoyl-coa = cis-3-hydroxyhexadec-7-enoyl-coa

Names: enoyl-coa hydratase (c16:1(c7)); C16:1(C7)-2ENOYLCOA-HYDRATASE-RXN

Source identifiers: ModelSEED rxn12272
MetaNetX MNXR136858
